Pathway figure: Checks and Balances: the Glucocorticoid Receptor and NFKB in Good Times and Bad
Paper: Checks and Balances: the Glucocorticoid Receptor and NFκB in Good Times and Bad. Mandakh Bekhbat, et al. Front Neuroendocrinol. ;46:15-31. PMC5523465, F1a
Candidate Homo sapiens genes, from OCR of the figure and alias matching: FKBP4, FKBP5, HSP90AA1, HSP90B1, TRAP1, HSP90AB1, CORT, NR3C1, ABCB1

Caption: A. Molecular Regulation of GR Activity of the GR is regulated at multiple levels. Glucocorticoids (CORT), the ligand for the GR, promote nuclear translocation activity of the GR (a.). Co-chaperones of the GR such as FKBP5 (b.) and FKBP4 (c.) impair or promote GR nuclear translocation respectively. The GR is phosphorylated (d.) at multiple sites which may increase or decrease GR activity, and furthermore, the phosphorylation status of GR may alter the transcriptional profile, providing fine-tuning of the genes GR up or down-regulates. Ubiquitination (e.) promotes degradation of the GR, reducing GR activity. Expression of GRβ (f.) may decrease activity of the GR, and increased efflux of the ligand CORT from the cell due to increased p-glycoprotein activity (g.) may also decrease activity of GR. Altered transcription of Nr3c1 (h.) may also impact GR expression and activity.B. Molecular Regulation of NFκB. The canonical and non-canonical NFκB pathways reside in the cytoplasm, tethered by the inhibitor protein IκBα/p100/p105. Following TAK1-mediated activation by TNF, IL-1, and Toll-like receptor transduction pathways, the canonical IKK complex phosphorylates IκBα, thus releasing the p65-p50 heterodimer to translocate to the nucleus. In the non-canonical pathway, following activation by lymphotoxin-β receptor or CD40 ligand signaling, IKKα phosphorylates p100/p105, thus triggering their cleavage into p52/p50. The newly freed p52/p50-RelB complex then translocates into the nucleus. The NFκB complex may be subject to further post-translational modifications including phosphorylation and acetylation prior to binding to the κREs.
